A drug

[Properties]
Formula: MgCl2. 6H2O
Exact mass: 201.9861
Mol weight: 203.30

[Efficacy]
Replenisher (electrolyte)

[Class]
Gastrointestinal agent
DG01979  Magnesium containing preparation

The drug described above: Magnesium chloride (JAN/USP)
KEGG drug D04834

[Classification]
Anatomical Therapeutic Chemical (ATC) classification > A ALIMENTARY TRACT AND METABOLISM > A12 MINERAL SUPPLEMENTS > A12C OTHER MINERAL SUPPLEMENTS > A12CC Magnesium > A12CC01 Magnesium chloride
Anatomical Therapeutic Chemical (ATC) classification > B BLOOD AND BLOOD FORMING ORGANS > B05 BLOOD SUBSTITUTES AND PERFUSION SOLUTIONS > B05X I.V. SOLUTION ADDITIVES > B05XA Electrolyte solutions > B05XA11 Magnesium chloride
USP drug classification > Electrolytes/Minerals/Metals/Vitamins > Electrolyte/ Mineral Replacement > Magnesium
Drug groups > Gastrointestinal agent > DG01979  Magnesium containing preparation > DG00139  Magnesium chloride

[Comment]
Component of BSS (TN), Saliveht (TN)
ATC code: A12CC01 B05XA11
Chemical structure group: DG00139
Product (mixture): D04424<JP> D08814<JP>

[Cross-references]
CAS: 7791-18-6
PubChem: 47206620
ChEBI: 86345
J-GLOBAL: J99.186D
